Glucose-6-phosphatase
Organism: Homo sapiens
Source: UniProt family, family

Members (3):
- G6PC1, G6PC2, G6PC3